Organism: Rattus norvegicus

Ligands in cell-cell communication lists:
Flrt1: listed by ConnectomeDB2025; inferred from the human pair; PMID 22405201
Flrt2 (Leucine-rich repeat transmembrane protein FLRT2): listed by ConnectomeDB2025; inferred from the human pair; PMID 22405201
Flrt3 (Leucine-rich repeat transmembrane protein FLRT3): listed by ConnectomeDB2025; PMID 22405201, 24273166, 30477585
Nrxn1 (Neurexin-1): listed by ConnectomeDB2025; PMID 22262843
Tafa2: listed by ConnectomeDB2025; inferred from the human pair; PMID 37944639
Tenm2 (Teneurin-2): listed by ConnectomeDB2025; PMID 21724987, 24273166
Tenm3: listed by ConnectomeDB2025; inferred from the human pair; PMID 30477585
Tenm4: listed by ConnectomeDB2025; inferred from the human pair; PMID 24273166, 30477585

Receptor: Adgrl1
Protein name: Adhesion G protein-coupled receptor L1